Organism: Pongo pygmaeus (Bornean orangutan)

Member: Breast cancer type 1 susceptibility protein homolog, gene BRCA1, UniProt Q6J6J0, EC 2.3.2.27
  S-ubiquitinyl-[E2 ubiquitin-conjugating enzyme]-L-cysteine + [acceptor protein]-L-lysine = [E2 ubiquitin-conjugating enzyme]-L-cysteine + N(6)-ubiquitinyl-[acceptor protein]-L-lysine.
  Location: Nucleus. Chromosome. Cytoplasm
Member: Tripartite motif-containing protein 5, gene TRIM5, UniProt Q2YEM9, EC 2.3.2.27
  S-ubiquitinyl-[E2 ubiquitin-conjugating enzyme]-L-cysteine + [acceptor protein]-L-lysine = [E2 ubiquitin-conjugating enzyme]-L-cysteine + N(6)-ubiquitinyl-[acceptor protein]-L-lysine.
  Location: Cytoplasm. Nucleus

Pathway: protein ubiquitination (protein modification) in Pongo pygmaeus (Bornean orangutan).
